WNT2B (wingless-type MMTV integration site family, member 2B)
Signalling relations curated in SPIKE. Organism: Homo sapiens.

- Member of: WNT (family)
- Upstream: CREB1 activates (+) WNT2B by transcription regulation. CREB1 TF target genes [Sherman 2010, PMID 20864035]